Reactions with no subsystem in a member of a kefir microbial community (part 7 of 8)
Subsystem of Blasche2021 - Metabolic cooperation and spatiotemporal niche partitioning in a kefir microbial community (BioModels MODEL2204300001), a genome-scale metabolic model of a member of a kefir microbial community. It holds 1102 reactions and 542 genes.

- 2-Hydroxyhepta-2-4-dienedioate <-> 2-Oxohept-3-ene-1,7-dioate in the cytosol. 2-hydroxyhepta-2,4-diene-1,7-dioate isomerase, no gene assigned.
- FAD + Stearoyl-CoA (n-C18:0CoA) <-> FADH2 + Trans-Octadec-2-enoyl-CoA in the cytosol. Acyl-CoA dehydrogenase (octadecanoyl-CoA), encoded by G_PROKKA_00005 or G_PROKKA_00764.
- Octadecenoyl-CoA (n-C18:1CoA) <-> Trans-Octadec-2-enoyl-CoA in the cytosol. 3-cis-2-trans-enoyl-CoA isomerase (EC 5.3.3.8), encoded by G_PROKKA_00006 or G_PROKKA_01171 or G_PROKKA_01855 or G_PROKKA_01944.
- (S)-3-Hydroxyoctadecanoyl-CoA <-> H2O + Trans-Octadec-2-enoyl-CoA in the cytosol. 3-hydroxyacyl-CoA dehydratase (3-hydroxyoctadecanoyl-CoA) (EC 4.2.1.134), encoded by G_PROKKA_00006 or G_PROKKA_01171 or G_PROKKA_01944.
- N2-Acetyl-L-ornithine + H2O -> Acetate + Ornithine in the cytosol. Acetylornithine deacetylase (EC 3.5.1.16), encoded by G_PROKKA_02097.
- CoA + H2O -> 2 H+ + Pantetheine 4'-phosphate + Adenosine 3',5'-bisphosphate in the cytosol. Acyl Carrier Protein Synthase (EC 3.6.1.-), encoded by G_PROKKA_01715.
- AMP + ATP <-> 2 ADP in the cytosol. Adenylate kinase (EC 2.7.4.3), encoded by G_PROKKA_00339.
- ATP -> CAMP + Diphosphate in the cytosol. Adenylate cyclase (EC 4.6.1.1), encoded by G_PROKKA_00432.
- CAMP + H2O -> AMP + H+ in the cytosol. 3',5'-cyclic-nucleotide phosphodiesterase (EC 3.1.4.53), encoded by G_PROKKA_01446.
- N-Acetyl-D-glucosamine(anhydrous)N-Acetylmuramyl-tetrapeptide + H2O -> L-alanine-D-glutamate-meso-2,6-diaminoheptanedioate-D-alanine + N-Acetyl-D-glucosamine(anhydrous)N-Acetylmuramic acid in the cytosol. N-Acetyl-D-glucosamine(anhydrous)N-Acetylmuramyl-tetrapeptide amidase, encoded by G_PROKKA_00640.
- L-alanine-D-glutamate-meso-2,6-diaminoheptanedioate-D-alanine + H2O -> L-alanine-D-glutamate-meso-2,6-diaminoheptanedioate + D-Alanine in the cytosol. Tetrapeptide L,D-carboxypeptidase, encoded by G_PROKKA_00843.
- N-Acetyl-D-glucosamine(anhydrous)N-Acetylmuramic acid + H2O -> N-Acetyl-D-glucosamine + 1,6-anhydrous-N-Acetylmuramate in the cytosol. N-Acetyl-D-glucosamine(anhydrous)N-Acetylmuramyl beta -1,4-N-acetylglucosaminidase, encoded by G_PROKKA_01282.
- N-Acetyl-D-glucosamine + ATP -> N-Acetyl-D-glucosamine 6-phosphate + ADP + H+ in the cytosol. N-acetylglucosamine kinase (EC 2.7.1.59), no gene assigned.
- 1,6-anhydrous-N-Acetylmuramate + ATP + H2O -> N-acetylmuramate 6-phosphate + ADP + H+ in the cytosol. 1,6-anhydrous-N-Acetylmuramate kinase, encoded by G_PROKKA_01137.
- N-acetylmuramate 6-phosphate + H2O -> N-Acetyl-D-glucosamine 6-phosphate + D-Lactate in the cytosol. N-acetylmuramate 6-phosphate hydrolase (EC 4.2.1.126), no gene assigned.
- N-Acetyl-D-glucosamine(anhydrous)N-Acetylmuramyl-tetrapeptide + H2O -> D-Alanine + N-Acetyl-D-glucosamine(anhydrous)N-Acetylmuramyl-tripeptide in the cytosol. N-Acetyl-D-glucosamine(anhydrous)N-Acetylmuramyl-tetrapeptide L,D-carboxypeptidase, encoded by G_PROKKA_00843.
- N-Acetyl-D-glucosamine(anhydrous)N-Acetylmuramyl-tripeptide + H2O -> L-alanine-D-glutamate-meso-2,6-diaminoheptanedioate + N-Acetyl-D-glucosamine(anhydrous)N-Acetylmuramic acid in the cytosol. N-Acetyl-D-glucosamine(anhydrous)N-Acetylmuramyl-tripeptide amidase, encoded by G_PROKKA_00640.
- N-Acetyl-D-glucosamine(anhydrous)N-Acetylmuramyl-tripeptide + H2O -> N-Acetyl-D-glucosamine + 1,6-anhydrous-N-Acetylmuramyl-tripeptide in the cytosol. N-Acetyl-D-glucosamine(anhydrous)N-Acetylmuramyl-tripeptide beta -1,4-N-acetylglucosaminidase, encoded by G_PROKKA_01282.
- 1,6-anhydrous-N-Acetylmuramyl-tripeptide + H2O -> L-alanine-D-glutamate-meso-2,6-diaminoheptanedioate + 1,6-anhydrous-N-Acetylmuramate in the cytosol. Anhydrous-N-Acetylmuramyl-tripeptide amidase, encoded by G_PROKKA_00640.
- N-Acetyl-D-glucosamine(anhydrous)N-Acetylmuramyl-tetrapeptide + H2O -> N-Acetyl-D-glucosamine + 1,6-anhydrous-N-Acetylmuramyl-tetrapeptide in the cytosol. N-Acetyl-D-glucosamine(anhydrous)N-Acetylmuramyl-tetrapeptide beta -1,4-N-acetylglucosaminidase, encoded by G_PROKKA_01282.
- 1,6-anhydrous-N-Acetylmuramyl-tetrapeptide + H2O -> L-alanine-D-glutamate-meso-2,6-diaminoheptanedioate-D-alanine + 1,6-anhydrous-N-Acetylmuramate in the cytosol. Anhydrous-N-Acetylmuramyl-tetrapeptide amidase, encoded by G_PROKKA_00640.
- 1,6-anhydrous-N-Acetylmuramyl-tetrapeptide + H2O -> D-Alanine + 1,6-anhydrous-N-Acetylmuramyl-tripeptide in the cytosol. Anhydrous-N-Acetylmuramyl-tetrapeptide L,D-carboxypeptidase, encoded by G_PROKKA_00843.
- D-Glyceraldehyde + H+ + NADH <-> Glycerol + NAD+ in the cytosol. Alcohol dehydrogenase (glycerol) (EC 1.1.1.72), encoded by G_PROKKA_00652 or G_PROKKA_00755 or G_PROKKA_01629.
- Glycerol -> H2O + 3-Hydroxypropanal in the cytosol. Glycerol dehydratase (EC 4.2.1.30), no gene assigned.
- H+ + NADH + 3-Hydroxypropanal <-> NAD+ + 1,3-Propanediol in the cytosol. 1,3-propanediol dehydrogenase (EC 1.1.1.202), encoded by G_PROKKA_00755.
- ATP + Glycerol -> ADP + Glycerol 3-phosphate + H+ in the cytosol. Glycerol kinase (EC 2.7.1.30), encoded by G_PROKKA_00735.
- D-Glyceraldehyde + H+ + NADPH -> Glycerol + NADP+ in the cytosol. Alcohol dehydrogenase  glycerol  NADP (EC 1.1.1.72), encoded by G_PROKKA_00526.
- NAD+ + 1-Propanol <-> H+ + NADH + Propanal in the cytosol. Alcohol dehydrogenase (propanol) (EC 1.1.1.202), encoded by G_PROKKA_00755.
- H2O + NADP+ + Propanal -> 2 H+ + NADPH + Propionate (n-C3:0) in the cytosol. Aldehyde dehydrogenase (propanal, NADP), encoded by G_PROKKA_00759.
- H2O + NAD+ + Phenylacetaldehyde <-> 2 H+ + NADH + Phenylacetic acid in the cytosol. Aldehyde dehydrogenase (phenylacetaldehyde, NAD) (EC 1.2.1.5), no gene assigned.
- Cys-Gly + H2O -> L-Cysteine + Glycine in the cytosol. Alanyl aminopeptidase (cys-gly) (EC 3.4.13.18), encoded by G_PROKKA_00137 or G_PROKKA_00388 or G_PROKKA_01292 or G_PROKKA_01421.
- H2O + L-Prolinylglycine -> Glycine + L-Proline in the cytosol. Aminopeptidase (pro-gly), encoded by G_PROKKA_00388 or G_PROKKA_01292 or G_PROKKA_01421.
- 2 ATP + H+ -> P1,P4-Bis(5'-adenosyl) tetraphosphate + Diphosphate in the cytosol. Ap4A synthetase (EC 2.7.7), encoded by G_PROKKA_00464.
- P1,P4-Bis(5'-adenosyl) tetraphosphate + H2O -> 2 ADP + 2 H+ in the cytosol. Ap4A hydrolase (EC 3.6.1.41), encoded by G_PROKKA_00881 or G_PROKKA_01555.
- D Arabinose <-> D-Ribulose in the cytosol. L-fucose isomerase (EC 5.3.1.3), encoded by G_PROKKA_01012.
- NAD+ + Ribitol <-> H+ + NADH + D-Ribulose in the cytosol. Ribitol dehydrogenase (EC 1.1.1.56), encoded by G_PROKKA_00220.
- L-Arginine + H+ -> Agmatine + CO2 in the periplasm. Arginine decarboxylase (EC 4.1.1.19), no gene assigned.
- L-Asparagine + H2O -> L-Aspartate + Ammonium in the cytosol. L-asparaginase (EC 3.5.1.38), encoded by G_PROKKA_00795.
- L-Aspartate + H+ -> Beta-Alanine + CO2 in the cytosol. Aspartate 1-decarboxylase (EC 4.1.1.15), encoded by G_PROKKA_01377 or G_PROKKA_01805.
- L-Aspartate + ATP <-> 4-Phospho-L-aspartate + ADP in the cytosol. Aspartate kinase (EC 2.7.2.4), encoded by G_PROKKA_00423.
- L-Aspartate 4-semialdehyde + NADP+ + Phosphate <-> 4-Phospho-L-aspartate + H+ + NADPH in the cytosol. Aspartate-semialdehyde dehydrogenase (EC 1.2.1.11), encoded by G_PROKKA_01998.
- 4-Phospho-L-aspartate + H+ + NADPH -> L-Aspartate 4-semialdehyde + NADP+ + Phosphate in the cytosol. Aspartate semialdehyde dehydrogenase  irreversible (EC 1.2.1.11), encoded by G_PROKKA_01998.
- L-Homoserine + NAD+ <-> L-Aspartate 4-semialdehyde + H+ + NADH in the cytosol. HSDx (EC 1.1.1.3), encoded by G_PROKKA_00953.
- L-Aspartate + H2O + O2 -> Hydrogen peroxide + Ammonium + Oxaloacetate in the cytosol. L-aspartate oxidase (EC 1.4.3.2), encoded by G_PROKKA_00608.
- L-Aspartate + Ubiquinone-8 -> H+ + Iminoaspartate + Ubiquinol-8 in the cytosol. L-aspartate oxidase, encoded by G_PROKKA_00608.
- L-Aspartate + O2 -> H+ + Hydrogen peroxide + Iminoaspartate in the cytosol. L-aspartate oxidase (EC 1.4.3.16), encoded by G_PROKKA_00608.
- L-Allo-threonine + NADP+ <-> L-2-Amino-3-oxobutanoate + H+ + NADPH in the cytosol. L-allo-threonine dehydrogenase (EC 1.1.1.381), encoded by G_PROKKA_00781 or G_PROKKA_01246.
- ATP + H+ + H2O -> ITP + Ammonium in the cytosol. ATP amine hydrolysis (spontaneous) (EC 3.5.4.18), encoded by unknown gene.
- FADH2 + E-Phenylitaconyl-CoA -> FAD + Benzylsuccinyl-CoA in the cytosol. Benzylsuccinyl-CoA dehydrogenase, no gene assigned.
- H2O + Choline sulfate -> Choline + H+ + Sulfate in the cytosol. CHOLINE-SULFATASE-RXN (EC 3.1.6.6), no gene assigned.
- Choline + NAD+ -> Betaine aldehyde + H+ + NADH in the cytosol. Choline dehydrogenase (EC 1.1.1.1), encoded by G_PROKKA_02120.
- Betaine aldehyde + H2O + NAD+ -> Glycine betaine + 2 H+ + NADH in the cytosol. Betaine-aldehyde dehydrogenase (EC 1.2.1.8), no gene assigned.
- ATP + H+ + Sulfate -> Adenosine 5'-phosphosulfate + Diphosphate in the cytosol. Sulfate adenylyltransferase (EC 2.7.7.4), encoded by G_PROKKA_00246.
- Adenosine 5'-phosphosulfate + ATP -> ADP + H+ + 3'-Phosphoadenylyl sulfate in the cytosol. Adenylyl-sulfate kinase (EC 2.7.1.25), encoded by G_PROKKA_00302.
- ATP + GTP + H2O + Sulfate -> Adenosine 5'-phosphosulfate + GDP + Phosphate + Diphosphate in the cytosol. Sulfate adenyltransferase (EC 2.7.7.4), encoded by G_PROKKA_02283.
- GTP + H2O -> Cyclic pyranopterin monophosphate + Diphosphate in the cytosol. Cyclic pyranopterin monophosphate synthase (EC 4.1.99.18), encoded by G_PROKKA_01367 or (G_PROKKA_01367 and G_PROKKA_01368).
- Cytosine + H+ + H2O -> Ammonium + Uracil in the cytosol. Cytosine deaminase (EC 3.5.4.1), encoded by G_PROKKA_00426.
- H+ + NADH + O2 + Uracil -> NAD+ + Ureidoacrylate peracid in the cytosol. Pyrimidine oxygenase, encoded by G_PROKKA_02178 or (G_PROKKA_02178 and G_PROKKA_02181).
- H2O + Ureidoacrylate peracid -> Carbamate + H+ + Peroxyaminoacrylate in the cytosol. Peroxyureidoacrylate hydrolase (EC 3.5.1.110), encoded by G_PROKKA_02180.
- Carbamate + 2 H+ -> CO2 + Ammonium in the cytosol. Carbamate deaminase (EC 4.2.1.104), encoded by unknown gene.
- NADH + Peroxyaminoacrylate -> 3-Aminoacrylate + H2O + NAD+ in the cytosol. Peroxyaminoacrylate reductase, encoded by G_PROKKA_02179.
- 3-Aminoacrylate + H+ + H2O -> Malonate semialdehyde + Ammonium in the cytosol. 3-aminoacrylate hydrolase (EC 3.5.1.-), encoded by G_PROKKA_02165 or G_PROKKA_02183.
- H+ + Malonate semialdehyde + NADPH -> 3-Hydroxypropanoate + NADP+ in the cytosol. Malonic semialdehyde reductase (EC 1.1.1.298), encoded by G_PROKKA_01246 or G_PROKKA_02184.
- Hydrogen cyanide + Thiosulfate -> H+ + Sulfite + Thiocyanate in the periplasm. Cyanide sulfurtransferase (periplasmic) (EC 2.8.1.1), encoded by G_PROKKA_00330.
- 0.5 O2 + 2 Ferrocytochrome c C42H53FeN8O6S2 -> H2O + 2 Ferricytochrome c in the cytosol. CYO1b, encoded by G_PROKKA_01884 and G_PROKKA_01885 and G_PROKKA_01887.
- Deoxyadenosine + H+ + H2O -> Deoxyinosine + Ammonium in the cytosol. Deoxyadenosine deaminase (EC 3.5.4.4), encoded by G_PROKKA_01013.
- 1,2-Diacyl-sn-glycerol (dihexadec-9-enoyl, n-C16:1) + ATP -> ADP + H+ + 1,2-dihexadec-9-enoyl-sn-glycerol 3-phosphate in the cytosol. Diacylglycerol kinase (n-C16:1), encoded by G_PROKKA_01723.
- 1,2-Diacyl-sn-glycerol (dioctadec-11-enoyl, n-C18:1) + ATP -> ADP + H+ + 1,2-dioctadec-11-enoyl-sn-glycerol 3-phosphate in the cytosol. Diacylglycerol kinase (n-C18:1), encoded by G_PROKKA_01723.
- H+ + NADPH + O2 + Stearoyl-CoA (n-C18:0CoA) -> 2 H2O + NADP+ + Octadecenoyl-CoA (n-C18:1CoA) in the cytosol. Stearoyl CoA desaturase  n C180CoA   n C181CoA (EC 1.14.19.1), encoded by G_PROKKA_00867.
- H2O + Octadecenoyl-CoA (n-C18:1CoA) -> CoA + H+ + Octadecenoate (n-C18:1) in the cytosol. Fatty-acid-CoA thioesterase (octadecenoate), encoded by G_PROKKA_01387.
- 2-Acyl-sn-glycero-3-phosphoethanolamine (n-C18:1) + ATP + Octadecenoate (n-C18:1) -> AMP + Phosphatidylethanolamine (dioctadec-11-enoyl, n-C18:1) + Diphosphate in the cytosol. 2-acyl-glycerophospho-ethanolamine acyltransferase (n-C18:1), encoded by G_PROKKA_00352.
- 2-Acyl-sn-glycero-3-phosphoglycerol (n-C18:1) + ATP + Octadecenoate (n-C18:1) -> AMP + Phosphatidylglycerol (dioctadec-11-enoyl, n-C18:1) + Diphosphate in the cytosol. 2-acyl-glycerophospho-glycerol acyltransferase (n-C18:1), encoded by G_PROKKA_00352.
- ATP + CoA + Octadecenoate (n-C18:1) -> AMP + Octadecenoyl-CoA (n-C18:1CoA) + Diphosphate in the cytosol. Fatty acid  CoA ligase  octadecenoate, encoded by G_PROKKA_01183 or G_PROKKA_01557 or G_PROKKA_01687.
- ATP + 9 CoA + 7 FAD + 8 H2O + 8 NAD+ + Octadecenoate (n-C18:1) -> 9 Acetyl-CoA + AMP + 7 FADH2 + 8 H+ + 8 NADH + Diphosphate in the cytosol. FAO10, encoded by G_PROKKA_01922 and G_PROKKA_01923.
- 2 GTP -> 2 Diphosphate + Cyclic diguanosine monophosphate in the cytosol. Diguanylate cyclase, encoded by G_PROKKA_00440 or G_PROKKA_00627 or G_PROKKA_00628 or G_PROKKA_00763 or G_PROKKA_01067 or G_PROKKA_01334 or G_PROKKA_01432.
- H2O + Cyclic diguanosine monophosphate -> H+ + 5-Phosphoguanylyl(3->5)guanosine in the cytosol. 3,5-cyclic-nucleotide phosphodiesterase, encoded by G_PROKKA_00162 or G_PROKKA_00668 or G_PROKKA_00763 or G_PROKKA_01853.
- H2O + 5-Phosphoguanylyl(3->5)guanosine -> 2 GMP + H+ in the cytosol. Linear diguanylate phosphodiesterase, no gene assigned.
- (R)-2,3-Dihydroxy-3-methylbutanoate -> 3-Methyl-2-oxobutanoate + H2O in the cytosol. Dihydroxy-acid dehydratase (2,3-dihydroxy-3-methylbutanoate) (EC 4.2.1.9), encoded by G_PROKKA_00420.
- (S)-Dihydroorotate + Ubiquinone-8 -> Orotate + Ubiquinol-8 in the cytosol. Dihydoorotic acid dehydrogenase (quinone8), encoded by G_PROKKA_00124.
- (S)-Dihydroorotate + O2 -> Hydrogen peroxide + Orotate in the cytosol. Dihydoorotic acid dehydrogenase  irreversible (EC 1.3.99.11), encoded by G_PROKKA_00124.
- D-tartrate -> H2O + Oxaloacetate in the cytosol. D(-)-tartrate dehydratase (EC 4.2.1.81), no gene assigned.
- H2O + Tetradecenoyl-CoA (n-C14:1CoA) -> CoA + H+ + Tetradecenoate (n-C14:1) in the cytosol. Fatty-acid-CoA thioesterase (tetradecenoate), encoded by G_PROKKA_01387.
- 2-Acyl-sn-glycero-3-phosphoethanolamine (n-C14:1) + ATP + Tetradecenoate (n-C14:1) -> AMP + Phosphatidylethanolamine (ditetradec-7-enoyl, n-C14:1) + Diphosphate in the cytosol. 2-acyl-glycerophospho-ethanolamine acyltransferase (n-C14:1), encoded by G_PROKKA_00352.
- 2-Acyl-sn-glycero-3-phosphoglycerol (n-C14:1) + ATP + Tetradecenoate (n-C14:1) -> AMP + Phosphatidylglycerol (ditetradec-7-enoyl, n-C14:1) + Diphosphate in the cytosol. 2-acyl-glycerophospho-glycerol acyltransferase (n-C14:1), encoded by G_PROKKA_00352.
- H2O + Stearoyl-CoA (n-C18:0CoA) -> CoA + H+ + Octadecanoate (n-C18:0) in the cytosol. Fatty-acid-CoA thioesterase (octadecanoate) (EC 3.1.2.2), encoded by G_PROKKA_01387.
- 2-Acyl-sn-glycero-3-phosphoethanolamine (n-C18:0) + ATP + Octadecanoate (n-C18:0) -> AMP + Phosphatidylethanolamine (dioctadecanoyl, n-C18:0) + Diphosphate in the cytosol. 2-acyl-glycerophospho-ethanolamine acyltransferase (n-C18:0) (EC 2.3.1.40), encoded by G_PROKKA_00352.
- 2-Acyl-sn-glycero-3-phosphoglycerol (n-C18:0) + ATP + Octadecanoate (n-C18:0) -> AMP + Phosphatidylglycerol (dioctadecanoyl, n-C18:0) + Diphosphate in the cytosol. 2-acyl-glycerophospho-glycerol acyltransferase (n-C18:0), encoded by G_PROKKA_00352.
- ATP + 9 CoA + 8 FAD + 8 H2O + 8 NAD+ + Octadecanoate (n-C18:0) -> 9 Acetyl-CoA + AMP + 8 FADH2 + 8 H+ + 8 NADH + Diphosphate in the cytosol. Fatty acid oxidation (octadecanoate), encoded by (G_PROKKA_00946 and G_PROKKA_01703) or (G_PROKKA_01922 and G_PROKKA_01923).
- D-Fructose 1,6-bisphosphate + H2O -> D-Fructose 6-phosphate + Phosphate in the cytosol. Fructose-bisphosphatase (EC 3.1.3.11), encoded by G_PROKKA_00016.
- Glycerol 2-phosphate + H2O -> Glycerol + Phosphate in the cytosol. Glycerol-2-phosphate phosphatase (EC 3.1.3.19), encoded by G_PROKKA_01010.
- ATP + D-Galactose <-> ADP + Alpha-D-Galactose 1-phosphate + H+ in the cytosol. Galactokinase (EC 2.7.1.6), no gene assigned.
- ATP + GDP -> AMP + H+ + Guanosine 3',5'-bis(diphosphate) in the cytosol. GDP diphosphokinase (EC 2.7.6.5), encoded by G_PROKKA_00892.
- H2O + Guanosine 3',5'-bis(diphosphate) -> GDP + Diphosphate in the cytosol. Guanosine-3',5'-bis(diphosphate) 3'-diphosphatase (EC 3.1.7.2), encoded by G_PROKKA_00892 or G_PROKKA_01162.
- D-Glyceraldehyde + H2O + NAD+ -> (R)-Glycerate + 2 H+ + NADH in the cytosol. D-Glyceraldehyde dehydrogenase (EC 1.2.1.3), encoded by G_PROKKA_00759.
- Sn-Glycero-3-phosphocholine + H2O -> Choline + Glycerol 3-phosphate + H+ in the cytosol. Glycerophosphodiester phosphodiesterase (Glycerophosphocholine) (EC 3.1.4.46), encoded by G_PROKKA_00084.
- Glycerophosphoserine + H2O -> Glycerol 3-phosphate + H+ + L-Serine in the periplasm. Glycerophosphodiester phosphodiesterase (Glycerophosphoserine) (EC 3.1.4.46), no gene assigned.
- Sn-Glycero-3-phospho-1-inositol + H2O -> Glycerol 3-phosphate + H+ + Myo-Inositol in the periplasm. Glycerophosphodiester phosphodiesterase (Glycerophosphoinositol) (EC 3.1.4.44), no gene assigned.
- Oxidized glutathione + 2 H2O <-> 2 Reduced glutathione + Hydrogen peroxide in the extracellular space. Glutathione peroxidase, encoded by G_PROKKA_02102.
- Reduced glutathione + H2O -> Cys-Gly + L-Glutamate in the periplasm. Glutathione hydralase (periplasmic) (EC 3.4.19, 3.4.19.13), encoded by G_PROKKA_00241.
- GTP + H2O -> 2-Amino-4-hydroxy-6-(erythro-1,2,3-trihydroxypropyl)dihydropteridine triphosphate + Formate + H+ in the cytosol. GTP cyclohydrolase I (EC 3.5.4.16), encoded by G_PROKKA_00239.
- 2-Amino-4-hydroxy-6-(erythro-1,2,3-trihydroxypropyl)dihydropteridine triphosphate + H2O -> Dihydroneopterin monophosphate + H+ + Diphosphate in the cytosol. Dihydroneopterin triphosphate pyrophosphatase (EC 3.6.1.67), encoded by G_PROKKA_00453 or G_PROKKA_00687 or G_PROKKA_00715 or G_PROKKA_01830.
- Dihydroneopterin monophosphate + H2O -> Dihydroneopterin + Phosphate in the cytosol. Dihydroneopterin monophosphate dephosphorylase (EC 3.6.1.-), encoded by G_PROKKA_00687 or G_PROKKA_00715 or G_PROKKA_01830.
- Dihydroneopterin -> Glycolaldehyde + 2 Amino 4 hydroxy 6 hydroxymethyl 7 8 dihydropteridine in the cytosol. Dihydroneopterin aldolase, no gene assigned.
- ATP + 2 Amino 4 hydroxy 6 hydroxymethyl 7 8 dihydropteridine -> AMP + H+ + 2 Amino 4 hydroxy 6 hydroxymethyl 7 8 dihydropteridine diphosphate C7H8N5O8P2 in the cytosol. 2-amino-4-hydroxy-6-hydroxymethyldihydropteridine diphosphokinase, encoded by G_PROKKA_01158.
- GTP + 3 H2O -> Formate + 2 H+ + Diphosphate + 2 5 Diamino 6 hydroxy 4 5 phosphoribosylamino pyrimidine in the cytosol. GTP cyclohydrolase II, encoded by G_PROKKA_01008 or G_PROKKA_01385 or G_PROKKA_02176.
- H+ + H2O + 2 5 Diamino 6 hydroxy 4 5 phosphoribosylamino pyrimidine -> 5-Amino-6-(5'-phosphoribosylamino)uracil + Ammonium in the cytosol. Diaminohydroxyphosphoribosylaminopyrimidine deaminase, encoded by G_PROKKA_01099.
- 5-Amino-6-(5'-phosphoribosylamino)uracil + H+ + NADPH -> 5-Amino-6-(5'-phosphoribitylamino)uracil + NADP+ in the cytosol. 5-amino-6-(5-phosphoribosylamino)uracil reductase (EC 1.1.1.193), encoded by G_PROKKA_01099.
- 5-Amino-6-(5'-phosphoribitylamino)uracil + H2O -> 4-(1-D-Ribitylamino)-5-aminouracil + Phosphate in the cytosol. Pyrimidine phosphatase (EC 3.1.3.-), no gene assigned.
- GTP + 3 H2O -> 2,5-Diamino-6-(ribosylamino)-4-(3H)-pyrimidinone 5'-phosphate + Formate + 2 H+ + Diphosphate in the cytosol. GTP cyclohydrolase II (25drapp) (EC 3.5.4.25), encoded by G_PROKKA_01008.
- 2,5-Diamino-6-(ribosylamino)-4-(3H)-pyrimidinone 5'-phosphate + H+ + H2O -> 5-Amino-6-(5'-phosphoribosylamino)uracil + Ammonium in the cytosol. Diaminohydroxyphosphoribosylaminopryrimidine deaminase (25drapp) (EC 3.5.4.26), encoded by G_PROKKA_01099.
- ATP + GTP -> AMP + Guanosine 3'-diphosphate 5'-triphosphate + H+ in the cytosol. GTP diphosphokinase (EC 2.7.6.5), encoded by G_PROKKA_00892 or G_PROKKA_00925.
- Guanosine 3'-diphosphate 5'-triphosphate + H2O -> GTP + Diphosphate in the cytosol. Guanosine 3'-diphosphate 5'-triphosphate 3'-diphosphatase (EC 3.1.7.2), encoded by G_PROKKA_00892 or G_PROKKA_01162.
- Guanosine 3'-diphosphate 5'-triphosphate + H2O -> H+ + Phosphate + Guanosine 3',5'-bis(diphosphate) in the cytosol. Guanosine-5'-triphosphate,3'-diphosphate diphosphatase (EC 3.6.1.40), encoded by G_PROKKA_01674.
- GTP + H+ + H2O -> Ammonium + XTP in the cytosol. GTP amine hydrolysis (spontaneous), encoded by unknown gene.
- H2O + XTP -> H+ + Diphosphate + Xanthosine 5'-phosphate in the cytosol. Nucleoside triphosphate pyrophosphorylase (xtp) (EC 3.6.1.66), encoded by G_PROKKA_01803.
- GTP -> 3',5'-Cyclic GMP + Diphosphate in the cytosol. Guanylate cyclase (EC 4.6.1.2), encoded by G_PROKKA_00432.
- 3',5'-Cyclic GMP + H2O -> GMP + H+ in the cytosol. 3',5'-cyclic-nucleotide phosphodiesterase (EC 3.1.4.35), encoded by G_PROKKA_01446.
- CO2 + H2O <-> H+ + Bicarbonate in the cytosol. HCO3 equilibration reaction (EC 4.2.1.1), encoded by G_PROKKA_01903 or unknown gene.
- Cyanate + 3 H+ + Bicarbonate -> 2 CO2 + Ammonium in the cytosol. Cyanate aminohydrolase (EC 4.2.1.104), encoded by G_PROKKA_02210.
- ATP + L-Homoserine -> ADP + H+ + O-Phospho-L-homoserine in the cytosol. Homoserine kinase (EC 2.7.1.39), encoded by G_PROKKA_01609.
- H2O + O-Phospho-L-homoserine -> Phosphate + L-Threonine in the cytosol. Threonine synthase (EC 4.2.3.1), encoded by G_PROKKA_01105.
- L-Threonine -> Acetaldehyde + Glycine in the cytosol. Threonine aldolase (EC 4.1.2.5), encoded by G_PROKKA_00669.
- NAD+ + L-Threonine -> L-2-Amino-3-oxobutanoate + H+ + NADH in the cytosol. L-threonine dehydrogenase (EC 1.1.1.103), no gene assigned.
- L-Threonine -> 2-Oxobutanoate + Ammonium in the cytosol. L-threonine deaminase (EC 4.3.1.19), encoded by G_PROKKA_00709.
- 3-Carboxy-2-hydroxy-4-methylpentanoate + NAD+ -> 3-Carboxy-4-methyl-2-oxopentanoate + H+ + NADH in the cytosol. 3-isopropylmalate dehydrogenase (EC 1.1.1.85), encoded by G_PROKKA_00502.
- 3-Carboxy-4-methyl-2-oxopentanoate + H+ -> 4-Methyl-2-oxopentanoate + CO2 in the cytosol. 2-Oxo-4-methyl-3-carboxypentanoate decarboxylation (EC 1.1.1.85), encoded by unknown gene.
- 3-Carboxy-2-hydroxy-4-methylpentanoate <-> 2-Isopropylmaleate + H2O in the cytosol. 3-isopropylmalate dehydratase (EC 4.2.1.33), encoded by G_PROKKA_02163 or (G_PROKKA_00499 and G_PROKKA_00500) or (G_PROKKA_02163 and G_PROKKA_02164).
- H2O + Lactose -> D-Galactose + D-Glucose in the periplasm. B-galactosidase (EC 3.2.1.23), no gene assigned.
- L-alanine-L-glutamate + H2O -> L-Alanine + L-Glutamate in the cytosol. L-alanyl-gamma-L-glutamate peptidase (EC 3.4.13.18), encoded by G_PROKKA_01292.
- H2O + L-Lactaldehyde + NAD+ -> 2 H+ + L-Lactate + NADH in the cytosol. Lactaldehyde dehydrogenase (EC 1.2.1.22), encoded by G_PROKKA_00759 or G_PROKKA_01629.
- L-Lactate + Ubiquinone-8 -> Pyruvate + Ubiquinol-8 in the cytosol. L-Lactate dehydrogenase (ubiquinone) (EC 1.1.2.3), encoded by G_PROKKA_00758.
- H+ + L-Lactaldehyde + NADH <-> (S)-Propane-1,2-diol + NAD+ in the cytosol. Lacaldehyde reductase (S-propane-1,2-diol forming) (EC 1.1.1.77), encoded by G_PROKKA_02120.
- 2-Acyl-sn-glycero-3-phosphoethanolamine (n-C16:0) + H2O -> Sn-Glycero-3-phosphoethanolamine + H+ + Hexadecanoate (n-C16:0) in the cytosol. Lysophospholipase L2 (2-acylglycerophosphoethanolamine, n-C16:0) (EC 3.1.1.5), encoded by G_PROKKA_00326.
- Sn-Glycero-3-phosphoethanolamine + H2O -> Ethanolamine + Glycerol 3-phosphate + H+ in the cytosol. Glycerophosphodiester phosphodiesterase (Glycerophosphoethanolamine) (EC 3.1.4.46), encoded by G_PROKKA_00084.
- 2-Acyl-sn-glycero-3-phosphoethanolamine (n-C18:0) + H2O -> Sn-Glycero-3-phosphoethanolamine + H+ + Octadecanoate (n-C18:0) in the cytosol. Lysophospholipase L2 (2-acylglycerophosphoethanolamine, n-C18:0) (EC 3.1.1.5), encoded by G_PROKKA_00326.
- 2-Acyl-sn-glycero-3-phosphoglycerol (n-C18:1) + H2O -> Glycerophosphoglycerol + H+ + Octadecenoate (n-C18:1) in the cytosol. Lysophospholipase L2 (2-acylglycerophosphoglycerol, n-C18:1), no gene assigned.
- Glycerophosphoglycerol + H2O -> Glycerol + Glycerol 3-phosphate + H+ in the cytosol. Glycerophosphodiester phosphodiesterase (Glycerophosphoglycerol) (EC 3.1.4.46), encoded by G_PROKKA_00084.
- GTP + H+ + D-Mannose 1-phosphate -> GDP-D-mannose + Diphosphate in the cytosol. Mannose 1 phosphate guanylyltransferase (EC 2.7.7.13), encoded by G_PROKKA_00091.
- GDP-D-mannose + H2O -> GDP + H+ + D-Mannose in the cytosol. GDP-mannose mannosyl hydrolase, no gene assigned.
- ATP + D-Mannose -> ADP + H+ + D-Mannose 6-phosphate in the cytosol. Hexokinase (D-mannose:ATP) (EC 2.7.1.7), no gene assigned.
- D-Mannose 1-phosphate <-> D-Mannose 6-phosphate in the cytosol. Phosphomannomutase (EC 5.4.2.8), encoded by G_PROKKA_01164 or G_PROKKA_01319.
- Two linked disacharide pentapeptide murein units (uncrosslinked, middle of chain) -> D-Alanine + Two disacharide linked murein units, pentapeptide crosslinked tetrapeptide (A2pm->D-ala) (middle of chain) in the periplasm. Murein crosslinking transpeptidase 1A:(A2pm->D-ala) (periplasm), encoded by G_PROKKA_00345 or G_PROKKA_00688 or G_PROKKA_01264 or G_PROKKA_01518.
- H2O + Two disacharide linked murein units, pentapeptide crosslinked tetrapeptide (A2pm->D-ala) (middle of chain) -> D-Alanine + Two disacharide linked murein units, tetrapeptide corsslinked tetrapeptide (A2pm->D-ala) (middle of chain) in the periplasm. Murein D,D-carboxypeptidase (murein5px4p) (periplasm) (EC 3.4.16.4), encoded by G_PROKKA_00282 or G_PROKKA_01716.
- H2O + Two disacharide linked murein units, tetrapeptide corsslinked tetrapeptide (A2pm->D-ala) (middle of chain) -> Two linked disacharide tetrapeptide murein units (uncrosslinked, middle of chain) in the periplasm. Murein D,D-endopeptidase (murein4px4p) (periplasm), encoded by G_PROKKA_00097 or G_PROKKA_01716.
- Two linked disacharide tetrapeptide murein units (uncrosslinked, middle of chain) -> 2 N-Acetyl-D-glucosamine(anhydrous)N-Acetylmuramyl-tetrapeptide in the periplasm. Murein lytic transglycosylase (murein4p4p) (periplasm), encoded by G_PROKKA_00071 or G_PROKKA_00133 or G_PROKKA_00879 or G_PROKKA_01044 or G_PROKKA_01049 or G_PROKKA_01395.
- H2O + Two disacharide linked murein units, pentapeptide crosslinked tetrapeptide (A2pm->D-ala) (middle of chain) -> Two linked disacharide pentapeptide and tetrapeptide murein units (uncrosslinked, middle of chain) in the periplasm. Murein D,D-endopeptidase (murein5px4p) (periplasm), encoded by G_PROKKA_00097 or G_PROKKA_01716.